MNXR193124: 3-oxosteroid 1-dehydrogenase

Reaction: 25-hydroxycholest-4-en-3-one + Acceptor = 25-hydroxycholest-1,4-dien-3-one + a reduced two electron carrier
Not balanced or not checked.
EC numbers: 1.3.99.4 (3-oxosteroid 1-dehydrogenase)

The same reaction in each source database:
- MetaCyc RXN-21431: 25-hydroxycholest-4-en-3-one + an oxidized electron carrier => 25-hydroxycholesta-1,4-dien-3-one + a reduced two electron carrier
